# CALCR+RAMP3
Organism: Homo sapiens

Ligands in cell-cell communication lists:
1. IAPP (Islet amyloid polypeptide): listed by CellChatDB v2, CellPhoneDB v5, OmniPath ligrecextra; IAPP signalling; secreted signaling; Signaling by Amylin; ligand-receptor; PMID 28149534
2. ADM (Pro-adrenomedullin): listed by CellChatDB v2; ADM signalling; secreted signaling; PMID 33462236
3. CALCA (Calcitonin gene-related peptide 1): listed by CellChatDB v2; CALC signalling; secreted signaling; PMID 30741933, 18599553
4. CALCB (Calcitonin gene-related peptide 2): listed by CellChatDB v2; CALC signalling; secreted signaling; PMID 30741933, 18599553